Possible Homo sapiens genes, matched automatically to the figure's text: BIRC6, MIR1182, MIR1253, KLF8, NOVA2, ZNF124, CCT3, FGF7, TNF, FZD4, PLAGL2, SOX4

Caption: An Illustration of the circRNAs that directly or through specific miRNA sponges activate the Wnt signaling pathway and play a role in the progression of lung cancer
Paper: Circular RNAs: novel actors of Wnt signaling pathway in lung cancer progression. Mina Alimohammadi, et al. EXCLI J. 2023;22(NA). PMC10450211, F1
Pathway figure: An Illustration of the circRNAs that directly or through specific miRNA sponges activate the Wnt signaling pathway and play a role in the progression of lung cancer
